Dsel (MGI:MGI:2442948)
GO-CAM causal activity model. Organism: Mus musculus.

Annotated activities:
- Dsel has chondroitin-glucuronate 5-epimerase activity [mutant phenotype: PMID 22496542]
- Dsel acts causally upstream of or within chondroitin sulfate proteoglycan metabolic process (occurs in metanephros) [mutant phenotype: PMID 22496542]
- Dsel acts causally upstream of or within dermatan sulfate proteoglycan metabolic process (occurs in metanephros) [mutant phenotype: PMID 22496542]
- Dsel acts causally upstream of or within chondroitin sulfate proteoglycan metabolic process (occurs in brain) [mutant phenotype: PMID 22496542]
- Dsel acts causally upstream of or within dermatan sulfate proteoglycan metabolic process (occurs in brain) [mutant phenotype: PMID 22496542]
Other statements:
- Dsel has no recorded location [no data found: GO_REF:0000015]